AbfR - Bifidobacteriaceae
Bifidobacteriaceae, RegPrecise 3

Biological process: Arabinose oligosaccharide utilization
Regulator family: LacI
Regulator type: Transcription factor
Genomes: Bifidobacterium longum NCC2705 (3 genes); Bifidobacterium animalis subsp. lactis AD011 (2 genes)
Most common sites: TCAGTACAAGGTTGTACTAC, GAAGTACAAGGTTGTATTAA, GAAGTACAAGGTTGTACTAG

Regulated gene orthologs, most conserved first:
- abfA (Alpha-N-arabinofuranosidase (EC 3.2.1.55)): 2 of 2 genomes (BL0544, BLA_0055)
- abfR (Transcriptional regulator of arabinofuranosidase, LacI family): 2 of 2 genomes (BL0543, BLA_0054)
